Text mining of the figure suggests these Homo sapiens genes: IL4, TNF, EGF, AGT, GAST, TGFB1, CSF3, CSF1, ERBB2, FAS, AGTR1, EGFR, MCL1, FCAR, PRL, SRC, LEP, LDHA, PLCB1, AKT1, BCR, NF1, PPIA, NEFL, RHOA, BCL2, NEFM, BMP4, NEFH, FOXO1, EGR1, ETS2, RNPC3, JUN, SP1, MYOD1, STAT3, TTN, CREB1, TP53, CEBPA, MYC, ELK1, NDUFV2, E2F1

Caption: The figure was obtained using Pathway Studio . The program received as input the 50-probes displayed in and automatically searched all the known putative common regulators relationships. The highlighted proteins are the 5-protein signature (IL1- α, TNF-α, IL-3, EGF and GCSF) of . We have also highlighted IL-6 (discussed in in the context of results of classifiers that also use it) and CSF1, Colony-stimulating factor 1, (macrophage).
Paper: Uncovering Molecular Biomarkers That Correlate Cognitive Decline with the Changes of Hippocampus' Gene Expression Profiles in Alzheimer's Disease. Martín Gómez Ravetti, et al. PLoS One. 2010;5(4):e10153. PMC2854141, F9
Pathway figure: Uncovering Molecular Biomarkers That Correlate Cognitive Decline with the Changes of Hippocampus' Gene Expression Profiles in Alzheimer's Disease
